KDM1A: innate immunity interactions
Curated in InnateDB. Organism: Homo sapiens.

EEB physically associates with KDM1A (physical association). anti bait coimmunoprecipitation, epithelial cell, prostate gland, PMID 24457600